Pathway figure: Enhanced Physiological Stress Response in Patients with Normal Tension Glaucoma during Hypoxia
Paper: Enhanced Physiological Stress Response in Patients with Normal Tension Glaucoma during Hypoxia. Line Marie Dalgaard, et al. J Ophthalmol. 2021;2021:5826361. PMC8049796, F7

Caption: The β2 adrenergic receptor is a G-protein coupled receptor. Activation of the receptor by adrenaline leads to peripheral vasodilation through the Gs signal pathway. Activation of adenylyl cyclase leads to conversion of ATP to cAMP, which activates phosphor kinase A (PKA). Activation of PKA leads to deactivation of myosin light chain kinase (MLCK), which, when activated, leads to contraction. Thus, activation of PKA leads to vasodilation (©EyeTRU).
